Purine Catabolism in Homo sapiens
Subsystem of iAT_PLT_636, a genome-scale metabolic model of Homo sapiens. It holds 8 reactions and 5 genes.

reaction | equation | compartment | EC | gene rule | PMID
Xanthine oxidase | H2O + Hypoxanthine + O2 <=> Hydrogen peroxide + Xanthine | peroxisome/glyoxysome | 1.17.3.2 | XDH | -
Xanthine  oxidase,peroxisomal | H2O + O2 + Xanthine <=> Hydrogen peroxide + Urate | peroxisome/glyoxysome | 1.17.3.2 | XDH | -
Purine-nucleoside phosphorylase (Deoxyinosine) | Deoxyinosine + Phosphate <=> 2-Deoxy-D-ribose 1-phosphate + Hypoxanthine | cytosol | 2.4.2.1, 2.4.2.4 | PNP | -
Purine-nucleoside phosphorylase (Deoxyadenosine) | Deoxyadenosine + Phosphate <=> 2-Deoxy-D-ribose 1-phosphate + Adenine | cytosol | 2.4.2.1 | PNP | -
Purine-nucleoside phosphorylase (Inosine) | Inosine + Phosphate <=> Hypoxanthine + Alpha-D-Ribose 1-phosphate | cytosol | 2.4.2.15, 2.4.2.1 | PNP | -
Purine-nucleoside phosphorylase (Guanosine) | Guanosine + Phosphate <=> Guanine + Alpha-D-Ribose 1-phosphate | cytosol | 2.4.2.15, 2.4.2.1 | PNP | -
5'-nucleotidase (IMP) | H2O + IMP => Inosine + Phosphate | cytosol | 3.1.3.5, 3.1.3.99 | NT5C1B or NT5C2 | -
Adenosine deaminase | Adenosine + H2O + H+ => Inosine + Ammonium | cytosol | 3.5.4.4 | ADA | -

Genes: XDH, PNP, NT5C1B, NT5C2, ADA